MNXR147008: 3'-phosphoadenylyl-sulfate:alcohol sulfotransferase

Reaction: adenosine 3',5'-bisphosphate + Alkyl sulfate = 3'-phosphoadenylyl sulfate + Alcohol
Not balanced or not checked.
EC numbers: 2.8.2.2 (alcohol sulfotransferase)

The same reaction in each source database:
- KEGG R00629 (3'-phosphoadenylyl-sulfate:alcohol sulfotransferase): Alcohol + 3'-Phosphoadenylyl sulfate <=> Alkyl sulfate + Adenosine 3',5'-bisphosphate
